Long-chain-fatty-acid--CoA ligase 6 (gene ACSL6, UniProt Q9UKU0, HMDBP00622, locus 5q31); also called LACS 6, Long-chain acyl-CoA synthetase 6

Organism: Homo sapiens
EC: 6.2.1.3, 6.2.1.15, 6.2.1.2
Location: Endoplasmic reticulum membrane; Microsome membrane; Mitochondrion outer membrane; Single-pass type III membrane protein; Single-pass type III membrane protein; Single-pass type III membrane protein; Single-pass type III membrane protein; Peroxisome membrane
General function: Involved in catalytic activity
Specific function: Activation of long-chain fatty acids for both synthesis of cellular lipids, and degradation via beta-oxidation. Plays an important role in fatty acid metabolism in brain and the acyl-CoAs produced may be utilized exclusively for the synthesis of the brain lipid.
Domains: AMP-binding (PF00501)

Reactions
Adenosine triphosphate + a long-chain fatty acid + Coenzyme A = Adenosine monophosphate + Pyrophosphate + an acyl-CoA (experimental data)
reaction R01280 (experimental data)

Associated metabolites
Magnesium; Adenosine monophosphate; Palmitic acid; Pyrophosphate; Adenosine triphosphate; Palmityl-CoA; Coenzyme A; Phosphate; Heptadecanoyl CoA; Stearoyl-CoA; Eicosanoyl-CoA; Acetyl-CoA; Propionyl-CoA; Butyryl-CoA; Pentanoyl-CoA; Heptanoyl-CoA; Octanoyl-CoA; Nonanoyl-CoA; Decanoyl-CoA (n-C10:0CoA); Undecanoyl-CoA; Lauroyl-CoA; Tetracosanoyl-CoA; Crotonoyl-CoA; Glutaconyl-CoA; trans-2-Hexenoyl-CoA; (2E)-Octenoyl-CoA; (2E)-Decenoyl-CoA; (2E)-Tetradecenoyl-CoA; 3Z-dodecenoyl-CoA; (2E)-Dodecenoyl-CoA; Isobutyryl-CoA; 2-Methylhexanoyl-CoA; Isovaleryl-CoA; Pristanoyl-CoA; 2-Methylbutyryl-CoA; Acrylyl-CoA; (2E)-Hexadecenoyl-CoA; trans-Octadec-2-enoyl-CoA; Hexanoyl-CoA

Pathways
Adipocytokine signaling pathway (map04920); fatty acid metabolism; Peroxisome (map04146); PPAR signaling pathway (map03320)

Gene Ontology
Biological process: long-chain fatty-acyl-CoA biosynthetic process; triglyceride biosynthetic process; neuroblast proliferation
Cellular component: plasma membrane; membrane; peroxisomal membrane; mitochondrial outer membrane; endoplasmic reticulum membrane; integral to membrane
Function: catalytic activity
Molecular function: long-chain fatty acid-CoA ligase activity; protein homodimerization activity; ATP binding
Process: metabolic process

References
PMID 15489334, PMID 15372022, PMID 10548543, PMID 10502316, PMID 16834775, PMID 10048485